Regulon: zur regulon
Species: Bacillus subtilis 168
Database: SubtiWiki
Description: transcriptional repressor (Fur family)
Regulator gene: transcriptional regulator (Zn[2+]-binding Fur family)
Locus: BSU_25100
References: PMID 12426338, 12904577, 25649915, 27561249

Repressed targets (11):
Operon yczL-zagA
  - yczL (BSU_03359), unknown
  - zagA (BSU_03360), ZTP activated GTPase A
Operon folEB-yciB-yczL-zagA
  - folEB (BSU_03340), zinc-independent GTP cyclohydrolase IB
  - yciB (BSU_03350), putative L,D-transpeptidase
- zinT (BSU_26830), zinc uptake
- rpsNB (BSU_08880), alternative ribosomal protein S14*
- rpmGC (new_2477758_2477958_c), ribosomal protein L33*
Operon znuA-znuC-znuB
  - znuA (BSU_02850), ABC transporter for zinc (binding protein)
  - znuC (BSU_02860), ABC transporter for zinc (ATP-binding protein)
  - znuB (BSU_02870), ABC transporter for zinc (permease)
- rpmEB (BSU_30700), accessory ribosomal protein
